L-Arginine + Glycine = L-Ornithine + Guanidino-acetic acid ( Arginine and Proline metabolism )

Organism: Homo sapiens
Source: INOH (Pathway Commons 12) MI0020657

Steps:

Reaction 1: Transmethylation
Equation: L-Arginine + Glycine <=> L-Ornithine + Guanidino-acetic acid
Takes place in: cell
Catalysed by: GATM
Follows, from another pathway: L-Arginino-succinic acid = L-Arginine + Fumaric acid ( Arginine and Proline metabolism )

Members (1): GATM